SSTR2 (somatostatin receptor 2)
Signalling relations curated in SPIKE. Organism: Homo sapiens.

Member of: Rhodopsin-gamma (family)
Interacts with: PIK3R1 [PMID 16917505]; PTPN6 (IP) [PMID 16189514]; GNAI1 (IP) [PMID 16189514]